Curated chemical-gene interactions, Comparative Toxicogenomics Database
Organism: Homo sapiens

Effects on cell and tissue processes:
- the compound results in increased apoptotic process, in Dendritic Cells (PMID 19240275)

Compound: ganglioside, GD3 (MeSH C026226)
